Unfolded protein response (UPR) pathway
The ER Stress/UPR Axis in Chronic Obstructive Pulmonary Disease and Idiopathic Pulmonary Fibrosis. Mahmoud Aghaei, et al. Life (Basel). 2021 Jan;11(1):1. PMC7821926, F1

Schematic representation of the unfolded protein response (UPR) pathway. Idopathic pulmonary fibrosis (IPF) and chronic obstructive pulmonary disease (COPD)-involved mechanisms are generally involved in UPR induction. Incorrectly folded proteins bind to (UPR) sensor proteins in the endoplasmic reticulum (ER) lumen, resulting in activation of the UPR. Protein kinase R-like ER kinase (PERK), activating transcription factor 6 (ATF6), and serine/threonine-protein kinase/endoribonuclease inositol-requiring enzyme (IRE)-1 activate a series of reactions and signaling pathways, which eventually leads to transcription initiation and translation regulation of the effector genes. These genes include C/EBP-homologous protein (CHOP) and components of the ER-associated degradation (ERAD) system and regulated IRE1-dependent decay (RIDD), which regulate apoptosis/autophagy, ER expansion, and protein folding. Abbreviations: eIF2α (eukaryotic initiation factor 2 alpha), ATF4 (activating transcription factor 4), XBP-1 (X-box binding protein-1), ER chaperone-binding immunoglobulin protein (BiP).

Possible Homo sapiens genes, matched automatically to the figure's text: COPD, ATF6, EIF2A, XBP1, ATF4, BCL2
